ATP5MK: pathway-derived functional interactions
Reactome functional interaction network. Organism: Homo sapiens.

ATP5MK is functionally linked, without direction, to [same complex] ATP5F1A, ATP5F1B, ATP5F1C, ATP5F1D, ATP5F1E, ATP5MC1, ATP5MC2, ATP5MC3, ATP5ME, ATP5MF, ATP5MG, ATP5MJ, ATP5PB, ATP5PD, ATP5PF, ATP5PO, DMAC2L, MT-ATP6, MT-ATP8.